A biochemical reaction

## Equation
N-Acetyl-D-glucosamine 6-phosphate <=> N-Acetyl-D-mannosamine 6-phosphate

## Compounds
- N-Acetyl-D-glucosamine 6-phosphate (C00357, C8H16NO9P)
- N-Acetyl-D-mannosamine 6-phosphate (C04257, C8H16NO9P)

## Substrate-product pairs
- N-Acetyl-D-glucosamine 6-phosphate / N-Acetyl-D-mannosamine 6-phosphate (RC00290)

## Pathways
- Amino sugar and nucleotide sugar metabolism (map00520)
- Metabolic pathways (map01100)

Name of this reaction: N-acetyl-D-glucosamine 6-phosphate 2-epimerase
KEGG reaction R02087

## Enzymes
- N-acylglucosamine-6-phosphate 2-epimerase (EC 5.1.3.9)

## Orthologs
- N-acylglucosamine-6-phosphate 2-epimerase (nanE, K01788): E. coli nanE
- N-acetylmannosamine-6-phosphate 2-epimerase / N-acetylmannosamine kinase (nanEK, K13967)

## Cross-references
- RHEA: 25260
